Mitochondrial functions
Mitochondrial Function and Dysfunction in Dilated Cardiomyopathy. Daniela Ramaccini, et al. Front Cell Dev Biol. 2020;8:624216. PMC7835522, F1

Mitochondrial functions. Left panel: under physiological conditions, mitochondria functions are the core of bioenergetics activities, providing ATP throughout the OXPHOS, which is also an important source of ROS. Basal ROS levels are maintained by the radical scavenging network. Additionally, mitochondria are calcium-buffering organelles. Ca2+ homeostasis is finely controlled by its uptake through voltage-dependent anion-selective channel proteins (VDACs) and the mitochondrial Ca2+ uniporter (MCU) complex, Ca2+ efflux is controlled by NCLX. Right top panel: pathological conditions, ROS burst and mitochondrial Ca2+ overload activate regulated cell death (RCD) inducing either apoptosis or necrosis pathway through the PTPC opening. Right-bottom panel: Ca2+ uptake activates mitochondrial metabolism. Fatty acids are metabolized via FAO toward the TCA cycle providing energy as FADH2 and NADPH are building blocks for biosynthesis. Voltage-dependent anion-selective channel proteins (VDAC), Mitochondrial Calcium Uniporter Complex (MCUC), Mitochondrial Na+/Ca2+ exchanger (NCLX), oxidative phosphorylation (OXPHOS), Permeability transition pore complex (PTPC), ADP/ATP translocase (ANT) and peptidyl-prolyl cis-trans isomerase Cyclophilin D (CypD), cytochrome C (cyt C), adenosine triphosphate (ATP), reactive oxygen species (ROS), tricarboxylic acid cycle (TCA), fatty acid oxidation (FAO), α -ketoglutarate dehydrogenase (α-KG), oxaloacetate (OAA), Acetyl coenzyme A (Acetyl CoA) mitochondrial membrane potential (Δψm) (Created with BioRender.com).
